Porphyrin and chlorophyll metabolism in Corynebacterium tuberculostearicum
Subsystem of Corynebacterium tuberculostearicum strain DSM 44922 (BioModels MODEL2407310001), a genome-scale metabolic model of Corynebacterium tuberculostearicum. It holds 18 reactions and 18 genes.
The model assigns no subsystems; reactions are grouped by the KEGG pathway of their KEGG reaction, so a group may be only a fragment of its pathway.

- Fe2+ + Protoporphyrin => 2 H+ + Protoheme C34H30FeN4O4 in the cytosol. Ferrochelatase (EC 4.99.1.1), encoded by WP_005324758.1 or WP_179386516.1.
- Farnesyl diphosphate + H2O + Protoheme C34H30FeN4O4 => Heme O C49H56FeN4O5 + Diphosphate in the cytosol. Heme O synthase (EC 2.5.1.-), encoded by WP_179386531.1.
- 4 Fe2+ + 4 H+ + O2 => 4 Iron (Fe3+) + 2 H2O in the periplasm. Ferroxidase (EC 1.16.3.1), encoded by WP_179386371.1 or WP_179387210.1.
- ATP + L-Threonine => ADP + H+ + L-Threonine O-3-phosphate in the cytosol. L threonine kinase (EC 2.7.1.177), encoded by WP_179387204.1.
- 5,6-Dimethylbenzimidazole + Nicotinate D-ribonucleotide => N1-(5-Phospho-alpha-D-ribosyl)-5,6-dimethylbenzimidazole + Nicotinate + H+ in the cytosol. Nicotinate-nucleotide dimethylbenzimidazole phosphoribosyltransferase (EC 2.4.2.21), encoded by WP_179386736.1.
- Uroporphyrinogen III + 4 H+ => Coproporphyrinogen I + 4 CO2 in the cytosol. Uroporphyrinogen decarboxylase (uroporphyrinogen I) (EC 4.1.1.37), encoded by WP_179387336.1.
- Coproporphyrinogen III + 2 H+ + O2 => 2 CO2 + 2 H2O + Protoporphyrinogen IX in the cytosol. Coproporphyrinogen oxidase (O2 required) (EC 1.3.3.3), encoded by WP_179386833.1.
- 2 S-Adenosyl-L-methionine + Coproporphyrinogen III => 2 CO2 + 2 5'-Deoxyadenosine + 2 L-Methionine + Protoporphyrinogen IX in the cytosol. Oxygen Independent coproporphyrinogen-III oxidase (EC 1.3.98.3, 1.3.99.22), encoded by WP_179386833.1.
- L-Glutamate 1-semialdehyde <=> 5-Amino-4-oxopentanoate in the cytosol. Glutamate-1-semialdehyde aminotransferase (EC 5.4.3.8), encoded by WP_179387340.1.
- 2 5-Amino-4-oxopentanoate => 2 H2O + H+ + Porphobilinogen in the cytosol. Porphobilinogen synthase (EC 4.2.1.24), encoded by I6I74_RS06655 [WP_005322998_1].
- H2O + 4 Porphobilinogen => Hydroxymethylbilane + 4 Ammonium in the cytosol. Hydroxymethylbilane synthase (EC 2.5.1.61, 4.3.1.8), encoded by WP_086588918.1.
- Hydroxymethylbilane => H2O + Uroporphyrinogen III in the cytosol. Uroporphyrinogen-III synthase (EC 4.2.1.75), encoded by WP_179387334.1.
- 2 S-Adenosyl-L-methionine + Uroporphyrinogen III => 2 S-Adenosyl-L-homocysteine + Dihydrosirohydrochlorin + H+ in the cytosol. Uroporphyrinogen methyltransferase (EC 2.1.1.107), encoded by WP_179387507.1.
- Dihydrosirohydrochlorin + Nicotinamide adenine dinucleotide => 2 H+ + Nicotinamide adenine dinucleotide - reduced + Sirohydrochlorin in the cytosol. Sirohydrochlorin dehydrogenase (NAD) (EC 1.3.1.76), encoded by WP_179387507.1.
- Fe2+ + Sirohydrochlorin => 2 H+ + Siroheme C42H36FeN4O16 in the cytosol. Sirohydrochlorin ferrochelatase (EC 4.99.1.4), encoded by WP_179387505.1 or WP_179387507.1.
- 4 H+ + Uroporphyrinogen III => 4 CO2 + Coproporphyrinogen III in the cytosol. Uroporphyrinogen decarboxylase (uroporphyrinogen III) (EC 4.1.1.37), encoded by WP_179387336.1.
- L-Glutamyl-tRNA(Glu) + H+ + Nicotinamide adenine dinucleotide phosphate - reduced => L-Glutamate 1-semialdehyde + Nicotinamide adenine dinucleotide phosphate + TRNA (Glu) in the cytosol. Glutamyl-tRNA reductase (EC 1.2.1.70), encoded by WP_179387333.1.
- ATP + L-Glutamate + TRNA (Glu) => AMP + L-Glutamyl-tRNA(Glu) + Diphosphate in the cytosol. Glutamyl-tRNA synthetase (EC 6.1.1.17, 6.1.1.24), encoded by WP_150851312.1 or WP_179387558.1.

Genes: WP_179386833.1, WP_005324758.1, WP_179386516.1, WP_179386371.1, WP_179387210.1, WP_179387340.1, WP_179387333.1, WP_150851312.1, WP_179387558.1, WP_179386531.1, WP_086588918.1, WP_179387204.1, I6I74_RS06655, WP_179387507.1, WP_179387505.1, WP_179387334.1, WP_179387336.1, WP_179386736.1